Target: WDPCP
Organism: Homo sapiens
Identifier: O95876
Protein name: WD repeat-containing and planar cell polarity effector protein fritz homolog

Regulation collected from pathway and interaction resources:
HIF1A (Hypoxia-inducible factor 1-alpha) regulates transcription of WDPCP [HTRIdb; PMID 19828020]

Intercellular roles and location: intracellular, plasma membrane, transmembrane